Transport, periplasmatic in an organism that the file does not name
Subsystem of OptFlux repository model iCyj826, a genome-scale metabolic model of an organism that the file does not name. It holds 1 reaction.
The model file names no subsystems; reactions are grouped by the subsystem or pathway that their identifiers have in BiGG, VMH, KEGG or MetaCyc, so a group may be only a fragment of its pathway.

reaction | equation | compartment | EC | gene rule | PMID
H2Stpp: H2S transport via diffusion | H2S [periplasm] -> H2S [cytosol] | several | - | - | -